Vitamins Cofactor Biosynthesis in an organism that the file does not name
Subsystem of OptFlux repository model iMG746, a genome-scale metabolic model of an organism that the file does not name. It holds 114 reactions and 83 genes.

1. acid phosphatase FMN
   FMN + H2O => Phosphate + Riboflavin  (cytoplasm)
   Genes: Mbar_A1192

2. 5 hydroxybenzimidazole synthase
   Riboflavin => 5-hydroxybenzimidazole + unknown-riboflavin-degradation-product  (cytoplasm)

3. Nicotinate nucleotide 5 hydroxybenzimidazole phosphoribosyltransferase
   5-hydroxybenzimidazole + Nicotinate-D-ribonucleotide => N1-5-Phospho-alpha-D-ribosyl-5-hydroxybenzimidazole + H + Nicotinate  (cytoplasm)

4. alpha ribazole 5 phosphate phosphatase
   N1-5-Phospho-alpha-D-ribosyl-5-hydroxybenzimidazole + H2O => Phosphate + N1-alpha-D-ribosyl-5-hydroxybenzimidazole  (cytoplasm)
   Genes: Mbar_A3455

5. Adenosylcobalamin 5 phosphate synthase
   Adenosine-GDP-cobinamide + N1-alpha-D-ribosyl-5-hydroxybenzimidazole => Adenosylcobalamin-HBI + GMP + H  (cytoplasm)
   Genes: Mbar_A3456

6. Adenosylcobalamin-HBI reductase
   Adenosylcobalamin-HBI + H2O => Adenosine + H + 5-Hydroxybenzimidazolylcob(I)amide reduced coblat  (cytoplasm)

7. 5-hydroxybenzimidazolylcobamide oxidation
   2 H + 2 5-Hydroxybenzimidazolylcob(I)amide reduced coblat => H2 + 2 5-Hydroxybenzimidazolylcob(I)amide  (cytoplasm)

8. 5-hydroxybenzimidazolylcobamide reduction
   ATP + ferredoxin-reduced-24Fe-4S + H2O + 5-Hydroxybenzimidazolylcob(I)amide => ADP + ferredoxin-oxidized-24Fe-4S + H + Phosphate + 5-Hydroxybenzimidazolylcob(I)amide reduced coblat  (cytoplasm)
   Genes: Mbar_A0672 or Mbar_A0840 or Mbar_A1055 or Mbar_A3583

9. Biotin synthetase
   Dethiobiotin + 2 ferredoxin-oxidized-24Fe-4S + BioB iron-sulfur complex => Biotin + 2 ferredoxin-reduced-24Fe-4S + 2 Fe2 + Hydrogen-sulfide + Inactive BioB protein  (cytoplasm)

10. biotin acetyl CoA carboxylase ligase, EC 6.2.1.11, 6.3.4.10, 6.3.4.11
   ATP + Biotin + H => Biotinyl-5-AMP + Diphosphate  (cytoplasm)
   Genes: Mbar_A1588

11. Biotin synthase protein regeneration reaction
   2 ferredoxin-oxidized-24Fe-4S + 2 Fe2 + 2 Hydrogen-sulfide + Inactive BioB protein => 2 ferredoxin-reduced-24Fe-4S + 4 H + BioB iron-sulfur complex  (cytoplasm)

12. F430 reduction
   ferredoxin-reduced-24Fe-4S + Oxidized F430 (Ni+2) => coenzyme-F430 + ferredoxin-oxidized-24Fe-4S  (cytoplasm)

13. 5-hydroxybenzimidazolylcobamide oxidized coblat reduction
   ATP + ferredoxin-reduced-24Fe-4S + H2O + 5-Hydroxybenzimidazolylcob(I)amide oxidized cobalt => ADP + ferredoxin-oxidized-24Fe-4S + H + Phosphate + 5-Hydroxybenzimidazolylcob(I)amide  (cytoplasm)
   Genes: Mbar_A0672 or Mbar_A0840 or Mbar_A1055 or Mbar_A3583

14. sirohydrochlorin ferrochetalase, EC 4.99.1.4
   Fe2 + sirohydrochlorin => 4 H + Siroheme  (cytoplasm)
   Genes: Mbar_A1461

15. Protoheme synthetase
   Fe2 + 3 Nicotinamide-adenine-dinucleotide + 12,18-didecarboxyprecorrin-2 => 2 Acetate + 2 CO2 + 4 H + 3 Nicotinamide-adenine-dinucleotide--reduced + Protoheme  (cytoplasm)

16. S alpha hydroxyglutarate dehydrogenase, EC 1.1.1.272, 1.1.1.399, 1.1.1.
   S-2-Hydroxyglutarate + Nicotinamide-adenine-dinucleotide <=> 2-Oxoglutarate + H + Nicotinamide-adenine-dinucleotide--reduced  (cytoplasm)

17. 4 amino 5 hydroxymethyl 2 methylpyrimidine synthetase
   5-amino-1-5-phospho-D-ribosyl-imidazole + 2 H + Nicotinamide-adenine-dinucleotide--reduced => 4-Amino-5-hydroxymethyl-2-methylpyrimidine + Glycolaldehyde + Nicotinamide-adenine-dinucleotide + Phosphate  (cytoplasm)
   Genes: Mbar_A0597 or Mbar_A2129

18. hydroxymethylpyrimidine kinase ATP, EC 2.7.1.49
   4-Amino-5-hydroxymethyl-2-methylpyrimidine + ATP => 4-Amino-2-methyl-5-phosphomethylpyrimidine + ADP + 2 H  (cytoplasm)
   Genes: Mbar_A3501

19. phosphomethylpyrimidine kinase, EC 2.7.4.7
   4-Amino-2-methyl-5-phosphomethylpyrimidine + ATP => 2-Methyl-4-amino-5-hydroxymethylpyrimidine-diphosphate + ADP  (cytoplasm)
   Genes: Mbar_A3501

20. thiamine phosphate diphosphorylase, EC 2.5.1.3
   2-Methyl-4-amino-5-hydroxymethylpyrimidine-diphosphate + 4-Methyl-5-2-phosphoethyl-thiazole + H => Diphosphate + Thiamin-monophosphate  (cytoplasm)
   Genes: Mbar_A3318

21. thiamine kinase
   ATP + Thiamin <=> ADP + H + Thiamin-monophosphate  (cytoplasm)

22. thiamine phosphate kinase
   ATP + Thiamin-monophosphate <=> ADP + Thiamine-diphosphate  (cytoplasm)
   Genes: Mbar_A0131 or Mbar_A1035

23. Thiamin diphosphate phosphohydrolase, EC 3.6.1, 3.6.1.-, 3.6.1.15
   H2O + Thiamine-diphosphate => H + Phosphate + Thiamin-monophosphate  (cytoplasm)
   Genes: Mbar_A0278

24. methylenetetrahydrofolate dehydrogenase NAD, EC 1.5.1.15
   5-10-Methylenetetrahydrofolate + Nicotinamide-adenine-dinucleotide => H + 5-10-Methenyltetrahydrofolate + Nicotinamide-adenine-dinucleotide--reduced  (cytoplasm)
   Genes: Mbar_A2315

25. methenyltetrahydrofolate cyclohydrolase, EC 1.5.1.15, 3.5.4.9
   H2O + 5-10-Methenyltetrahydrofolate <=> 10-Formyltetrahydrofolate  (cytoplasm)
   Genes: Mbar_A2315

26. cob II yrinic acid a c diamide reductase
   2 Cob-II-yrinate-a-c-diamide + Nicotinamide-adenine-dinucleotide--reduced => 2 Cob-I-yrinate-a-c-diamide + H + Nicotinamide-adenine-dinucleotide  (cytoplasm)

27. cob I yrinic acid a c diamide adenosyltransferase, EC 2.5.1.17
   ATP + Cob-I-yrinate-a-c-diamide + H => Adenosyl-cobyrinate-diamide + Inorganic-triphosphate  (cytoplasm)
   Genes: Mbar_A1365

28. adenosylcobyric acid synthase glutamine hydrolysing, EC 6.3.5.10
   Adenosyl-cobyrinate-diamide + 4 ATP + 4 L-Glutamine + 4 H2O => adenosyl-cobyric-acid + 4 ADP + 4 L-Glutamate + 4 H + 4 Phosphate  (cytoplasm)
   Genes: Mbar_A3191

29. adenosylcobinamide phosphate synthase, EC 6.3.1.10
   adenosyl-cobyric-acid + D-1-Aminopropan-2-ol-O-phosphate + ATP => Adenosyl-cobinamide-phosphate + ADP + H + Phosphate  (cytoplasm)
   Genes: Mbar_A3454

30. Adenosyl cobinamide phosphate guanyltransferase, EC 2.7.7.62
   Adenosyl-cobinamide-phosphate + GTP + H => Adenosine-GDP-cobinamide + Diphosphate  (cytoplasm)
   Genes: Mbar_A3457

31. dihydrofolate synthase, EC 6.3.2.12, 6.3.2.17
   ATP + Dihydropteroate + L-Glutamate => ADP + 7-8-Dihydrofolate + H + Phosphate  (cytoplasm)

32. dihydrofolate reductase, EC 1.5.1.3
   7-8-Dihydrofolate + H + Nicotinamide-adenine-dinucleotide-phosphate--reduced <=> Nicotinamide-adenine-dinucleotide-phosphate + 5-6-7-8-Tetrahydrofolate  (cytoplasm)

33. 7 8 didemethyl 8 hydroxy 5 deazariboflavin synthetase
   3-4-Hydroxyphenyl-pyruvate + 4-1-D-Ribitylamino-5-aminouracil + H2O + 2 Nicotinamide-adenine-dinucleotide-phosphate => 7-8-didemethyl-8-hydroxy-5-deazariboflavin + 3 H + 2 Nicotinamide-adenine-dinucleotide-phosphate--reduced + Ammonium + Oxalate  (cytoplasm)
   Genes: Mbar_A3415 and (Mbar_A3416 or Mbar_A3417)

34. LPPGFo 2 phospho L lactate transferase, EC 2.7.8.28
   7-8-didemethyl-8-hydroxy-5-deazariboflavin + lactyl-2-diphospho-5--guanosine => coenzyme-ferredoxin-420-0 + GMP + H  (cytoplasm)
   Genes: Mbar_A1631

35. gamma F420 0gamma L glutamate ligase, EC 6.3.2.31
   coenzyme-ferredoxin-420-0 + L-Glutamate + GTP => coenzyme-ferredoxin-420-1 + GDP + H + Phosphate  (cytoplasm)
   Genes: Mbar_A0855 or Mbar_A2311

36. gamma F420 1gamma L glutamate ligase, EC 6.3.2.34
   coenzyme-ferredoxin-420-1 + L-Glutamate + GTP => coenzyme-ferredoxin-420-2-oxidized + GDP + H + Phosphate  (cytoplasm)
   Genes: Mbar_A0855 or Mbar_A2311

37. coenzyme F390 synthetase ATP, EC 2.7.7.
   ATP + coenzyme-ferredoxin-420-2-oxidized + H => coenzyme-F390-adenosine + Diphosphate  (cytoplasm)
   Genes: Mbar_A0508

38. coenzyme F390 hydrolase ATP
   coenzyme-F390-adenosine + H2O => AMP + coenzyme-ferredoxin-420-2-oxidized + 2 H  (cytoplasm)

39. coenzyme F390 synthetase GTP, EC 2.7.7.
   coenzyme-ferredoxin-420-2-oxidized + GTP => coenzyme-F390-guanosine + Diphosphate  (cytoplasm)
   Genes: Mbar_A0508

40. coenzyme F390 hydrolase GTP
   coenzyme-F390-guanosine + H2O => coenzyme-ferredoxin-420-2-oxidized + GMP + H  (cytoplasm)

41. gamma F420 2gamma L glutamate ligase
   coenzyme-ferredoxin-420-2-oxidized + L-Glutamate + GTP => coenzyme-ferredoxin-420-3 + GDP + H + Phosphate  (cytoplasm)
   Genes: Mbar_A0855 or Mbar_A2311

42. gamma F420 3gamma L glutamate ligase
   coenzyme-ferredoxin-420-3 + L-Glutamate + GTP => coenzyme-ferredoxin-420-4 + GDP + H + Phosphate  (cytoplasm)
   Genes: Mbar_A0855 or Mbar_A2311

43. gamma F420 4gamma L glutamate ligase
   coenzyme-ferredoxin-420-4 + L-Glutamate + GTP => coenzyme-ferredoxin-420-5 + GDP + H + Phosphate  (cytoplasm)
   Genes: Mbar_A0855 or Mbar_A2311

44. gamma F420 5gamma L glutamate ligase
   coenzyme-ferredoxin-420-5 + L-Glutamate + GTP => coenzyme-ferredoxin-420-6 + GDP + H + Phosphate  (cytoplasm)
   Genes: Mbar_A0855 or Mbar_A2311

45. gamma F420 6gamma L glutamate ligase
   coenzyme-ferredoxin-420-6 + L-Glutamate + GTP => coenzyme-ferredoxin-420-7 + GDP + H + Phosphate  (cytoplasm)
   Genes: Mbar_A0855 or Mbar_A2311

46. isopentenyl diphosphate isomerase type3
   coenzyme-ferredoxin-420-2-oxidized + 2 H + Isopentenyl-diphosphate + Nicotinamide-adenine-dinucleotide--reduced => Dimethylallyl-diphosphate + coenzyme-ferredoxin-420-2-reduced + Nicotinamide-adenine-dinucleotide  (cytoplasm)
   Genes: Mbar_A1419

47. NAD kinase, EC 2.7.1.23
   ATP + Nicotinamide-adenine-dinucleotide => ADP + H + Nicotinamide-adenine-dinucleotide-phosphate  (cytoplasm)
   Genes: Mbar_A2191

48. malate dehydrogenase NADP, EC 1.1.1.299, 1.1.1.82
   L-Malate + Nicotinamide-adenine-dinucleotide-phosphate <=> H + Nicotinamide-adenine-dinucleotide-phosphate--reduced + Oxaloacetate  (cytoplasm)
   Genes: Mbar_A1748

49. precorrin 6A reductase, EC 1.3.1.54
   cobalt-precorrin-6 + 2 H + Nicotinamide-adenine-dinucleotide-phosphate--reduced => cobalt-dihydro-precorrin-6 + Nicotinamide-adenine-dinucleotide-phosphate  (cytoplasm)

50. precorrin 6Y C5 15 methyltransferase decarboxylating, EC 2.1.1.132
   2 S-Adenosyl-L-methionine + cobalt-dihydro-precorrin-6 => 2 S-Adenosyl-L-homocysteine + CO2 + cobalt-precorrin-8 + 2 H  (cytoplasm)
   Genes: Mbar_A0625 or Mbar_A1492

51. precorrin 8X methylmutase, EC 5.4.99.60
   cobalt-precorrin-8 + H <=> Cobyrinate  (cytoplasm)
   Genes: Mbar_A0630

52. Cob II yrinate a c diamide synthase glutamine hydrolysing
   2 ATP + Cobyrinate + 2 L-Glutamine + H2O => 2 ADP + Cob-II-yrinate-a-c-diamide + 2 L-Glutamate + H + Diphosphate  (cytoplasm)
   Genes: Mbar_A0348 or Mbar_A1187 or Mbar_A2158

53. 2 5 diamino 6 ribosylamino 4 3H pyrimidinone 5 phosphate reductase nadph
   2-5-Diamino-6-hydroxy-4-5-phosphoribosylamino-pyrimidine + H + Nicotinamide-adenine-dinucleotide-phosphate--reduced => 2-5-diamino-6-ribitylamino-4-3H-pyrimidinone-5-phosphate + Nicotinamide-adenine-dinucleotide-phosphate  (cytoplasm)
   Genes: (Mbar_A0489 or Mbar_A1048) and Mbar_A0752

54. 2 5 diamino 6 ribitylamino 4 3H pyrimidinone 5 phosphate deaminase
   2-5-diamino-6-ribitylamino-4-3H-pyrimidinone-5-phosphate + H2O + H => 5-Amino-6-5-phosphoribitylamino-uracil + Ammonium  (cytoplasm)
   Genes: (Mbar_A0489 or Mbar_A1048) and Mbar_A0752

55. pyrimidine phosphatase, EC 3.1.3.-, 3.1.3.104
   5-Amino-6-5-phosphoribitylamino-uracil + H2O => 4-1-D-Ribitylamino-5-aminouracil + Phosphate  (cytoplasm)

56. riboflavin synthase, EC 2.5.1.78, 2.5.1.9
   4-1-D-Ribitylamino-5-aminouracil + 3-4-dihydroxy-2-butanone-4-phosphate => 6-7-Dimethyl-8-1-D-ribityl-lumazine + 2 H2O + Phosphate  (cytoplasm)
   Genes: Mbar_A2081 and Mbar_A2082

57. riboflavin synthase, EC 2.5.1.9
   2 6-7-Dimethyl-8-1-D-ribityl-lumazine => 4-1-D-Ribitylamino-5-aminouracil + Riboflavin  (cytoplasm)
   Genes: Mbar_A2081 and Mbar_A2082

58. folate reductase, EC 1.5.1.3
   Folate + 2 H + Nicotinamide-adenine-dinucleotide-phosphate--reduced => 7-8-Dihydrofolate + Nicotinamide-adenine-dinucleotide-phosphate  (cytoplasm)

59. glutamyl tRNA reductase, EC 1.2.1.70
   L-Glutamyl-tRNA-Glu + 2 H + Nicotinamide-adenine-dinucleotide-phosphate--reduced => L-Glutamate-1-semialdehyde + Nicotinamide-adenine-dinucleotide-phosphate + tRNA-Glu  (cytoplasm)
   Genes: Mbar_A1462

60. glutamate 1 semialdehyde aminotransferase
   L-Glutamate-1-semialdehyde => 5-Amino-4-oxopentanoate + H  (cytoplasm)
   Genes: Mbar_A1464

61. porphobilinogen synthase, EC 4.2.1.24
   2 5-Amino-4-oxopentanoate <=> 2 H2O + H + Porphobilinogen  (cytoplasm)
   Genes: Mbar_A1463

62. hydroxymethylbilane synthase, EC 2.5.1.61, 4.3.1.8
   H2O + 4 Porphobilinogen => Hydroxymethylbilane + 4 Ammonium  (cytoplasm)
   Genes: Mbar_A1465

63. uroporphyrinogen III synthase, EC 4.2.1.75
   Hydroxymethylbilane => H2O + Uroporphyrinogen-III  (cytoplasm)
   Genes: Mbar_A1792

64. uroporphyrinogen methyltransferase, EC 2.1.1.107
   2 S-Adenosyl-L-methionine + Uroporphyrinogen-III => 2 S-Adenosyl-L-homocysteine + dihydrosirohydrochlorin + H  (cytoplasm)
   Genes: Mbar_A1791

65. coenzyme F430 precursor synthase 1 aminase
   2 ATP + dihydrosirohydrochlorin + 2 L-Glutamine + 2 H2O + nickel => 2 ADP + coenzyme-F430-precursor-1 + 2 L-Glutamate + 4 H + 2 Phosphate  (cytoplasm)
   Genes: Mbar_A1776

66. coenzyme F430 precursor synthase 2 reduction
   coenzyme-F430-precursor-1 + H + Nicotinamide-adenine-dinucleotide--reduced => coenzyme-F430-precursor-2 + Nicotinamide-adenine-dinucleotide  (cytoplasm)

67. coenzyme F430 precursor synthase 3 reduction
   coenzyme-F430-precursor-2 + H + Nicotinamide-adenine-dinucleotide--reduced => coenzyme-f430-precursor-3 + Nicotinamide-adenine-dinucleotide  (cytoplasm)

68. coenzyme F430 precursor synthase 4 cyclization
   coenzyme-f430-precursor-3 => 15-17-seco-F430-17-acid  (cytoplasm)

69. coenzyme F430 precursor synthase 5 cyclization
   H + 15-17-seco-F430-17-acid => coenzyme-F430 + H2O  (cytoplasm)

70. sirohydrochlorin dehydrogenase NAD, EC 1.3.1.76
   dihydrosirohydrochlorin + Nicotinamide-adenine-dinucleotide => Nicotinamide-adenine-dinucleotide--reduced + sirohydrochlorin  (cytoplasm)
   Genes: Mbar_A1461

71. 2 5 diamino 6 ribosylamino 4 3H pyrimidinone 5 phosphate reductase
   2-5-Diamino-6-hydroxy-4-5-phosphoribosylamino-pyrimidine + H + Nicotinamide-adenine-dinucleotide--reduced => 2-5-diamino-6-ribitylamino-4-3H-pyrimidinone-5-phosphate + Nicotinamide-adenine-dinucleotide  (cytoplasm)
   Genes: (Mbar_A0489 or Mbar_A1048) and Mbar_A0752

72. lactaldehyde dehydrogenase
   H2O + L-Lactaldehyde + Nicotinamide-adenine-dinucleotide <=> 2 H + L-Lactate + Nicotinamide-adenine-dinucleotide--reduced  (cytoplasm)
   Genes: Mbar_A0503 or Mbar_A1620 or Mbar_A2542

73. 2 phospho L lactate synthase
   GTP + L-Lactate => 2-phospho-L-lactate + GDP + H  (cytoplasm)

74. LPPG synthetase, EC 2.7.7.68
   2-phospho-L-lactate + GTP + H => lactyl-2-diphospho-5--guanosine + Diphosphate  (cytoplasm)
   Genes: Mbar_A3457

75. 5,10-methylenetetrahydrofolate reductase (NADH), EC 1.5.1.20
   H + 5-10-Methylenetetrahydrofolate + Nicotinamide-adenine-dinucleotide--reduced => 5-Methyltetrahydrofolate + Nicotinamide-adenine-dinucleotide  (cytoplasm)
   Genes: Mbar_A2312

76. 4-amino-2-methyl-5-phosphomethylpyrimidine synthetase
   5-amino-1-5-phospho-D-ribosyl-imidazole + H2O + Nicotinamide-adenine-dinucleotide => 4-Amino-2-methyl-5-phosphomethylpyrimidine + 2 Formate + 3 H + Nicotinamide-adenine-dinucleotide--reduced  (cytoplasm)
   Genes: Mbar_A0597 or Mbar_A2129

77. L-aspartate:NAD+ oxidoreductase
   L-Aspartate + Nicotinamide-adenine-dinucleotide => H + Iminoaspartate + Nicotinamide-adenine-dinucleotide--reduced  (cytoplasm)
   Genes: Mbar_A1866

78. quinolinate synthase, EC 2.5.1.72
   Dihydroxyacetone-phosphate + Iminoaspartate => 2 H2O + H + Phosphate + Quinolinate  (cytoplasm)
   Genes: Mbar_A1865

79. nicotinate nucleotide diphosphorylase carboxylating, EC 2.4.2.19
   2 H + 5-Phospho-alpha-D-ribose-1-diphosphate + Quinolinate => CO2 + Nicotinate-D-ribonucleotide + Diphosphate  (cytoplasm)
   Genes: Mbar_A1304 or Mbar_A1867

80. NAPRTase rev
   H + Nicotinate + 5-Phospho-alpha-D-ribose-1-diphosphate <=> Nicotinate-D-ribonucleotide + Diphosphate  (cytoplasm)
   Genes: Mbar_A3022

81. nicotinate nucleotide adenylyltransferase
   ATP + H + Nicotinate-D-ribonucleotide => Deamino-NAD + Diphosphate  (cytoplasm)
   Genes: Mbar_A0256

82. Nicotinate D-ribonucleotide phosphohydrolase, EC 3.1.3.-, 3.1.3.5
   H2O + Nicotinate-D-ribonucleotide <=> Phosphate + Nicotinate D-ribonucleoside  (cytoplasm)
   Genes: Mbar_A1192

83. NAD+ phosphohydrolase, EC 3.6.1.22, 3.6.1.9
   H2O + Nicotinamide-adenine-dinucleotide => AMP + 2 H + NMN  (cytoplasm)
   Genes: Mbar_A2829

84. nicotinamide nucleotide adenylyltransferase, EC 2.7.7.1, 2.7.7.18
   ATP + H + NMN => Nicotinamide-adenine-dinucleotide + Diphosphate  (cytoplasm)
   Genes: Mbar_A0256

85. sirohydrochlorin cobaltochelatase, EC 4.99.1.3
   Co2 + dihydrosirohydrochlorin => cobalt-precorrin-2 + 3 H  (cytoplasm)
   Genes: Mbar_A0344 or Mbar_A2400

86. precorrin 2 C20 methyltransferase, EC 2.1.1.151
   S-Adenosyl-L-methionine + cobalt-precorrin-2 => S-Adenosyl-L-homocysteine + cobalt-precorrin-3 + H  (cytoplasm)
   Genes: Mbar_A0626

87. precorrin 3B C17 methyltransferase, EC 2.1.1.131
   S-Adenosyl-L-methionine + cobalt-precorrin-3 => S-Adenosyl-L-homocysteine + cobalt-precorrin-4  (cytoplasm)
   Genes: Mbar_A0629

88. precorrin 4 C11 methyltransferase, EC 2.1.1.133
   S-Adenosyl-L-methionine + cobalt-precorrin-4 => S-Adenosyl-L-homocysteine + cobalt-precorrin-5 + H  (cytoplasm)
   Genes: Mbar_A0627

89. precorrin 5 C1 methyltransferase, EC 2.1.1.-
   S-Adenosyl-L-methionine + cobalt-precorrin-5 + H2O => Acetaldehyde + S-Adenosyl-L-homocysteine + cobalt-precorrin-6 + 2 H  (cytoplasm)
   Genes: Mbar_A1493

90. Precorrin-2 decarboxylase
   dihydrosirohydrochlorin + 2 H => 2 CO2 + 12,18-didecarboxyprecorrin-2  (cytoplasm)

91. isopentenyl diphosphate isomerase type3
   coenzyme-ferredoxin-420-2-oxidized + 2 H + Isopentenyl-diphosphate + Nicotinamide-adenine-dinucleotide-phosphate--reduced => Dimethylallyl-diphosphate + coenzyme-ferredoxin-420-2-reduced + Nicotinamide-adenine-dinucleotide-phosphate  (cytoplasm)
   Genes: Mbar_A1419

92. 5 10 methylenetetrahydrofolatereductase NADPH, EC 1.5.1.20
   H + 5-10-Methylenetetrahydrofolate + Nicotinamide-adenine-dinucleotide-phosphate--reduced => 5-Methyltetrahydrofolate + Nicotinamide-adenine-dinucleotide-phosphate  (cytoplasm)
   Genes: Mbar_A2312

93. Cobinamide adenyltransferase, EC 2.5.1.17
   ATP + Cobinamide + H <=> Adenosyl-cobinamide + Inorganic-triphosphate  (cytoplasm)
   Genes: Mbar_A1365

94. Adenosyl cobinamide amidohydrolase, EC 3.5.1.90
   Adenosyl-cobinamide + H2O => adenosyl-cobyric-acid + 1-Aminopropan-2-ol  (cytoplasm)
   Genes: Mbar_A3636

95. aminopropanol phosphorylase
   1-Aminopropan-2-ol + ATP => ADP + D-1-Aminopropan-2-ol-O-phosphate + H  (cytoplasm)
   Genes: Mbar_A3455

96. alkaline phosphatase Dihydroneopterin, EC 3.1.3.1
   2-Amino-4-hydroxy-6-erythro-1-2-3-trihydroxypropyl-dihydropteridine-triphosphate + 3 H2O => Dihydroneopterin + 2 H + 3 Phosphate  (cytoplasm)
   Genes: Mbar_A1231

97. alkaline phosphatase, EC 3.1.3, 3.1.3.1, 3.1.3.2
   Dihydroxyacetone-phosphate + H2O => Dihydroxyacetone + Phosphate  (cytoplasm)
   Genes: Mbar_A1231

98. cob I alamin HBI adenosyltransferase
   ATP + Cob-I-alamin-HBI + H => Adenosylcobalamin-HBI + Inorganic-triphosphate  (cytoplasm)
   Genes: Mbar_A1365

99. cob I alamin degradation
   Cob-I-alamin + H2O => Cobinamide + H + unknown-degradation-product-of-cbl1-for-adocbl-HBI-synthesis  (cytoplasm)

100. cobaltochelatase, EC 6.6.1.2
   ATP + Co2 + H2O + Hydrogenobyrinate-a-c-diamide => ADP + Cob-II-yrinate-a-c-diamide + 4 H + Phosphate  (cytoplasm)
   Genes: Mbar_A0797 or Mbar_A1771 or Mbar_A1795 or Mbar_A2144 or Mbar_A3731

101. 3 4 Dihydroxy 2 butanone 4 phosphate synthase, EC 4.1.99.12
   D-Ribulose-5-phosphate => 3-4-dihydroxy-2-butanone-4-phosphate + Formate + H  (cytoplasm)
   Genes: Mbar_A1524

102. dihydropteroate synthase, EC 2.5.1.15
   4-Aminobenzoate + 6-hydroxymethyl-dihydropterin-pyrophosphate + H => Dihydropteroate + Diphosphate  (cytoplasm)
   Genes: Mbar_A2459 or Mbar_A2314

103. hydroxyethylthiazole kinase, EC 2.7.1.50
   4-Methyl-5-2-hydroxyethyl-thiazole + ATP => 4-Methyl-5-2-phosphoethyl-thiazole + ADP + H  (cytoplasm)
   Genes: Mbar_A3319

104. 6 pyruvoyltetrahydropterin synthase, EC 4.2.3.12
   2-Amino-4-hydroxy-6-erythro-1-2-3-trihydroxypropyl-dihydropteridine-triphosphate => 6-Pyruvoyl-5-6-7-8-tetrahydropterin + Inorganic-triphosphate  (cytoplasm)
   Genes: Mbar_A0134 or Mbar_A2626

105. threonine phosphate synthase
   ATP + L-Threonine => ADP + H + L-Threonine-O-3-phosphate  (cytoplasm)

106. threonine phosphate decarboxylase
   H + L-Threonine-O-3-phosphate => D-1-Aminopropan-2-ol-O-phosphate + CO2  (cytoplasm)
   Genes: Mbar_A3453

107. thiazole phosphate synthesis
   ATP + L-Cysteine + 1-deoxy-D-xylulose-5-phosphate + L-Tyrosine => 4-Hydroxy-benzyl-alcohol + 4-Methyl-5-2-phosphoethyl-thiazole + L-Alanine + AMP + CO2 + H2O + H + Diphosphate  (cytoplasm)
   Genes: Mbar_A0010 and Mbar_A1238

108. 8 amino 7 oxononanoate synthase, EC 2.3.1.47
   L-Alanine + H + Pimeloyl-CoA <=> 8-Amino-7-oxononanoate + CO2 + Coenzyme-A  (cytoplasm)

109. adenosylmethionine 8 amino 7 oxononanoate transaminase, EC 2.6.1.62
   8-Amino-7-oxononanoate + S-Adenosyl-L-methionine <=> S-Adenosyl-4-methylthio-2-oxobutanoate + 7-8-Diaminononanoate  (cytoplasm)

110. dethiobiotin synthase
   ATP + CO2 + 7-8-Diaminononanoate <=> ADP + Dethiobiotin + 3 H + Phosphate  (cytoplasm)

111. 2-amino-5-formylamino-6-ribosylamino-4-(3H)-pyrimidinone 5'-monophosphate hydrolase
   H2O + 2-amino-5-formylamino-6-ribosylamino-4(3H)-pyrimidinone 50-monophosphate => 2-5-Diamino-6-hydroxy-4-5-phosphoribosylamino-pyrimidine + Formate + H  (cytoplasm)

112. Flavin adenine dinucleotide synthase, EC 2.7.7.2
   ATP + FMN + H => Diphosphate + FAD  (cytoplasm)
   Genes: Mbar_A2084

113. Flavin cytosine dinucleotide synthase
   CTP + FMN + H => Diphosphate + Flavin cytosine dinucleotide oxidized  (cytoplasm)
   Genes: Mbar_A2084

114. Flavin guanosine dinucleotide synthase
   FMN + GTP + H => Diphosphate + Flavin guanosine dinucleotide oxidized  (cytoplasm)
   Genes: Mbar_A2084